EC 1.1.5.12: D-lactate dehydrogenase (quinone) (BRENDA)
Reaction: (R)-lactate + a quinone = pyruvate + a quinol
Class: Oxidoreductases > Acting on the CH-OH group of donors > With a quinone or similar compound as acceptor
Synonyms: Cg1027, D-iLDH, DLD, Dld2, pp4737, quinone-dependent D-lactate dehydrogenase
MetaCyc pathways: 2-chloroacrylate degradation I; D-lactate to cytochrome bo oxidase electron transfer; methylglyoxal degradation I
BRENDA pathways: methylglyoxal degradation
KEGG pathways: Pyruvate metabolism

Kato, O.; Youn, J.; Stansen, K.; Matsui, D.; Oikawa, T.; Wendisch, V. Quinone-dependent D-lactate dehydrogenase Dld (Cg1027) is essential for growth of Corynebacterium glutamicum on D-lactate (2010), BMC Microbiol., 10, 321.
Organisms: Corynebacterium glutamicum, Corynebacterium glutamicum ATCC 13032
Substrates and products: D-lactate + 2,6-dichloroindophenol -> pyruvate + reduced 2,6-dichloroindophenol [Corynebacterium glutamicum, Corynebacterium glutamicum ATCC 13032]; DL-2-hydroxybutanoate + 2,6-dichloroindophenol -> 2-oxobutanoate + reduced 2,6-dichloroindophenol (about 5% of the activity with D-lactate) [Corynebacterium glutamicum, Corynebacterium glutamicum ATCC 13032]; L-lactate + 2,6-dichloroindophenol -> pyruvate + reduced 2,6-dichloroindophenol (about 5% of the activity with D-lactate) [Corynebacterium glutamicum, Corynebacterium glutamicum ATCC 13032]; no significant reaction with D-malate, L-malate, D-tartrate and L-tartrate [Corynebacterium glutamicum, Corynebacterium glutamicum ATCC 13032]
Cofactors: FAD [Corynebacterium glutamicum]
KM: 0.61 mM for D-lactate (pH 7.5, 30°C) [Corynebacterium glutamicum]
Function: physiological function (inactivation of Dld results in the loss of the ability to grow with D-lactate. Heterologous expression in Corynebacterium efficiens enables this species to grow with D-lactate as sole carbon source) [Corynebacterium glutamicum]
Names used: Cg1027 [Corynebacterium glutamicum]; quinone-dependent D-lactate dehydrogenase [Corynebacterium glutamicum]

Futai, M. Membrane D-lactate dehydrogenase from Escherichia coli. Purification and properties (1973), Biochemistry, 12, 2468-2474.
Organisms: Escherichia coli
Substrates and products: (R)-lactate + phenazine methosulfate -> pyruvate + reduced phenazine methosulfate; (R,S)-2-hydroxybutanoate + a quinone -> 2-oxobutanoate + a quinol (12% of the activity with (R)-lactate); (S)-lactate + oxidized dichlorophenolindophenol -> pyruvate + reduced dichlorophenolindophenol (14% of the activity with (R)-lactate)
Cofactors: FAD
Activators (+): cyanide (stimulates D-lactate dehydrogenase activity at neutral pH, though it inhibits the activity at alkaline pH)
Inhibitors (-): cyanide (stimulates D-lactate dehydrogenase activity at neutral pH, though it inhibits the activity at alkaline pH. At 1.5 mM, 50% inhibition at pH 9.3)
KM: 0.6 mM for (R)-lactate (pH 8.0, 23°C); 1.2 mM for (R,S)-2-hydroxybutanoate (pH 8.0, 23°C); 1.4 mM for (R)-lactate (presence of cyanide, pH 8.0, 23°C); 18 mM for (S)-lactate (pH 8.0, 23°C)
Localisation: membrane
Subunits: monomer (1 * 72000, SDS-PAGE)
Molecular weight: 71000 Da (sucrose density gradient centrifugation); 72000 Da (1 * 72000, SDS-PAGE)
pH optimum: 8-9
Storage: -90°C, 20% ethylene glycol, stable for at least 2 weeks; 0°C, 5 days, 80% residual activity

Pratt, E.; Fung, L.; Flower, J.; Ho, C. Membrane-bound D-lactate dehydrogenase from Escherichia coli: Purification and properties (1979), Biochemistry, 18, 312-316.
Organisms: Escherichia coli, Escherichia coli W3110trpA33
Substrates and products: (R)-lactate + oxidized phenazine methosulfate -> pyruvate + reduced phenazine methosulfate [Escherichia coli, Escherichia coli W3110trpA33]
Cofactors: FAD (visible absorption spectrum of the purified enzyme shows a broad peak at around 450 nm and a shoulder at around 480 nm) [Escherichia coli]
Activators (+): Triton X-100 (5fold increase in activtiy of purified detergent-free enzyme) [Escherichia coli]
KM: 0.4 mM for (R)-lactate (pH 8.0, 23°C) [Escherichia coli]; 0.4 mM for (R)-lactate (presence of Triton X-100, pH 8.0, 23°C) [Escherichia coli]
Specific activity: 230 µmol/min/mg (pH 8.0, 23°C) [Escherichia coli]
Localisation: membrane [Escherichia coli]
Subunits: x * 75000, SDS-PAGE [Escherichia coli]
Molecular weight: 75000 Da (x * 75000, SDS-PAGE) [Escherichia coli]
pH optimum: 9-9.5 [Escherichia coli]
Thermal stability: 60 °C (1 h, 35% loss of activity, more readily inactivated in presence of Triton X-100) [Escherichia coli]
Storage: -20°C, detergent-free enzyme is destroyed by freezing and thawing [Escherichia coli]; 4°C, stable up to 6 months [Escherichia coli]
Purification: from sonicated cell extracts, purifiaction in the presence of 1% Triton X-100 and 0.1% sodium dodecyl sulfate [Escherichia coli]

Matsushita, K., Kaback, H.R. D-Lactate oxidation and generation of the proton electrochemical gradient in membrane vesicles from Escherichia coli GR19N and in proteoliposomes reconstituted with purified D-lactate dehydrogenase and cytochrome O oxidase (1986), Biochemistry, 25, 2321-2327.
Organisms: Escherichia coli, Escherichia coli GR19N
Substrates and products: D-lactate + ferricyanide -> pyruvate + ferrocyanide [Escherichia coli, Escherichia coli GR19N]; D-lactate + ubiquinone 1 -> pyruvate + reduced ubiquinone 1 [Escherichia coli, Escherichia coli GR19N]
Function: physiological function (D-lactate/ubiquinone 1 or D-lactate/ferricyanide oxidoreductase activity does not generate a membranepotential, suggesting that electron flow from D-lactate dehydrogenase to ubiquinone is not electrogenic. Proteoliposomes reconstituted with purified D-lactate dehydrogenase, ubiquinone 8, and purified cytochrome o catalyze D-lactate and ubiquinol 1 oxidation and generate a H+ electrochemical gradient similar to that observed in membrane vesicles. The only component between D-lactate dehydrogenase or ubiquinol and oxygen in the membranes that is directly involved in the generation of the H+ electrochemical gradient is cytochrome 0) [Escherichia coli]

Peersen, O.; Pratt, E.; Truong, H.; Ho, C.; Rule, G. Site-specific incorporation of 5-fluorotryptophan as a probe of the structure and function of the membrane-bound D-lactate dehydrogenase of Escherichia coli: A19F nuclear magnetic resonance study (1990), Biochemistry, 29, 3256-3262.
Organisms: Escherichia coli
Substrates and products: (R)-lactate + a quinone -> pyruvate + a quinol
KM: 0.6 mM for (R)-lactate (mutant F39W, pH 7.2, 20°C); 0.9 mM for (R)-lactate (mutant F176W, pH 7.2, 20°C); 0.9 mM for (R)-lactate (mutant F340W, pH 7.2, 20°C); 1.1 mM for (R)-lactate (mutant F435W, pH 7.2, 20°C); 1.5 mM for (R)-lactate (mutant Y243W, pH 7.2, 20°C); 1.5 mM for (R)-lactate (mutant Y388W, pH 7.2, 20°C); 1.6 mM for (R)-lactate (wild-type, pH 7.2, 20°C); 1.8 mM for (R)-lactate (mutant L517W, pH 7.2, 20°C); 2.1 mM for (R)-lactate (mutant F12W, pH 7.2, 20°C); 2.3 mM for (R)-lactate (mutant F361W, pH 7.2, 20°C)
Variants: F12W (increase in activtiy); F176W (about 25% of wild-type vmax); F263W (loss of activity); F279W (loss of activity); F326W (loss of activity); F340W (about 35% of wild-type vmax); F361W (activity similar to wild-type); F39W (about 50% of wild-type vmax); F412W (loss of activity); F435W (about 25% of wild-type vmax); F490W (loss of activity); F544W (loss of activity); I152W (loss of activity); I193W (loss of activity); I99W (loss of activity); L110W (loss of activity); L203W (loss of activity); L456W (loss of activity); L517W (about 50% of wild-type vmax); Y243W (activity similar to wild-type); Y309W (loss of activity); Y388W (about 75% of wild-type vmax)
Crystal structure: fluorine-19 nuclear magnetic resonance spectroscopy of 5-fluorotryptophan-labeled enzyme. The membrane-bound D-lactate dehydrogenase may have the two-domain structure of many cytoplasmic dehydrogenases but with the addition of a membrane-binding domain between the catalytic and cofactor-binding domains

Kohn, L.; Kaback, H. Mechanisms of active transport in isolated bacterial membrane vesicles (1973), J. Biol. Chem., 248, 7012-7017.
Organisms: Escherichia coli, Escherichia coli ML 308-225
Substrates and products: D-lactate + 2,6-dichloroindophenol -> pyruvate + reduced 2,6-dichloroindophenol [Escherichia coli, Escherichia coli ML 308-225]; D-lactate + oxidized 3-[4,5-dimethylthiazol-2-yl]-2,5-diphenyl tetrazolium -> pyruvate + reduced 3-[4,5-dimethylthiazol-2-yl]-2,5-diphenyl tetrazolium [Escherichia coli, Escherichia coli ML 308-225]; L-lactate + 2,6-dichloroindophenol -> pyruvate + reduced 2,6-dichloroindophenol [Escherichia coli, Escherichia coli ML 308-225]; not active with D-glycerate, L-glycerate, succinate, malate, D-tartrate, L-tartrate, meso-tartrate, 1-propanol, or isopropanol as substrates and oxidized diphosphopyridine nucleotide has no effect on the catalytic conversion of D-lactate to pyruvate [Escherichia coli, Escherichia coli ML 308-225]
Cofactors: FAD (1 mol of FAD per mol of enzyme) [Escherichia coli]
Inhibitors (-): 2-hydroxy-3-butynoic acid (inactivation) [Escherichia coli]; not inhibited by 4-chloromercuribenzoate, N-ethylmaleimide, or 5,5'-dithiobis(2-nitrobenzoic acid) [Escherichia coli]
KM: 0.5 mM for D-lactate (presence of Triton X-100, pH 7.8, 25°C) [Escherichia coli]; 1.4 mM for D-lactate (pH 7.8, 25°C) [Escherichia coli]; 21 mM for L-lactate (presence of Triton X-100, pH 7.8, 25°C) [Escherichia coli]; 30 mM for L-lactate (pH 7.8, 25°C) [Escherichia coli]
Subunits: x * 75000, SDS-PAGE [Escherichia coli]
Molecular weight: 75000 Da (x * 75000, SDS-PAGE) [Escherichia coli]
pH optimum: 7.5-8 [Escherichia coli]; 8-9.5 (presence of Triton X-100) [Escherichia coli]

Jiang, T.; Guo, X.; Yan, J.; Zhang, Y.; Wang, Y.; Zhang, M.; Sheng, B.; Ma, C.; Xu, P.; Gao, C. A bacterial multidomain NAD-independent D-lactate dehydrogenase utilizes flavin adenine dinucleotide and Fe-S clusters as cofactors and quinone as an electron acceptor for D-lactate oxidization (2017), J. Bacteriol., 199, e00342 .
Organisms: Pseudomonas putida KT2440
Protein: dld2 (Q88DT2)
Substrates and products: (R)-lactate + 3-(4,5-dimethylthiazol-2-yl)-2,5-diphenyltetrazolium bromide -> pyruvate + reduced 3-(4,5-dimethylthiazol-2-yl)-2,5-diphenyltetrazolium bromide; (R)-lactate + coenzyme Q10 -> pyruvate + reduced coenzyme Q10; (R)-lactate + cytochrome c -> pyruvate + reduced cytochrome c; (S)-lactate + 3-(4,5-dimethylthiazol-2-yl)-2,5-diphenyltetrazolium bromide -> pyruvate + reduced 3-(4,5-dimethylthiazol-2-yl)-2,5-diphenyltetrazolium bromide (poor substrate); D-2-hydroxybutanoate + 3-(4,5-dimethylthiazol-2-yl)-2,5-diphenyltetrazolium bromide -> 2-oxobutanoate + reduced 3-(4,5-dimethylthiazol-2-yl)-2,5-diphenyltetrazolium bromide; D-glycerate + 3-(4,5-dimethylthiazol-2-yl)-2,5-diphenyltetrazolium bromide -> D-glyceraldehyde + reduced 3-(4,5-dimethylthiazol-2-yl)-2,5-diphenyltetrazolium bromide (poor substrate); quinone is the preferred electron acceptor of the enzyme. No substrates: glycolate, L-2-hydroxybutyrate, D-mandelate, L-mandelate, D-3-phenyllactate, L-glycerate, DL-2-hydroxyisocaproate, and DL-2-hydroxyoctanoate
Cofactors: FAD (the ratio of Fe-S D-iLDH to FAD is 0.92. Compared to the intact enzyme, the FAD-containing dehydrogenase domain shows increased catalytic efficiency with cytochrome c as the electron acceptor, but it completely lost the ability to use coenzyme Q10. The isolated FAD-containing dehydrogenase domain is no longer associated with the cell membrane, and it can not support the utilization of D-lactate as a carbon source); Fe-S center (protein is predicted to bind three [4Fe-4S] clusters and a [3Fe-4S] cluster overall)
Metals and ions: K+ (slight activation)
Inhibitors (-): Cd2+ (complete inhibition); Co2+ (complete inhibition); Cu2+ (complete inhibition); EDTA (partial inhibition); Fe2+ (complete inhibition); Mn2+ (complete inhibition); Zn2+ (complete inhibition)
KM: 0.0041 mM for coenzyme Q10 (cosubstrate (R)-lactate, pH 7.4, 30°C); 0.0095 mM for cytochrome c (cosubstrate (R)-lactate, isolated FAD-containing dehydrogenase domain, pH 7.4, 30°C); 0.031 mM for 3-(4,5-dimethylthiazol-2-yl)-2,5-diphenyltetrazolium bromide (cosubstrate (R)-lactate, isolated FAD-containing dehydrogenase domain, pH 7.4, 30°C); 0.048 mM for 3-(4,5-dimethylthiazol-2-yl)-2,5-diphenyltetrazolium bromide (cosubstrate (R)-lactate, pH 7.4, 30°C); 0.0515 mM for cytochrome c (cosubstrate (R)-lactate, pH 7.4, 30°C); 0.057 mM for (R)-lactate (pH 7.4. 30°C); 0.094 mM for (R)-lactate (isolated FAD-containing dehydrogenase domain, pH 7.4. 30°C); 0.1 mM for D-2-hydroxybutanoate (pH 7.4. 30°C); 0.17 mM for D-2-hydroxybutanoate (isolated FAD-containing dehydrogenase domain, pH 7.4. 30°C); 1.04 mM for (S)-lactate (pH 7.4. 30°C); 1.38 mM for D-glycerate (pH 7.4. 30°C); 1.67 mM for D-glycerate (isolated FAD-containing dehydrogenase domain, pH 7.4. 30°C); 1.78 mM for (S)-lactate (isolated FAD-containing dehydrogenase domain, pH 7.4. 30°C)
kcat: 0.49 s-1 for cytochrome c (cosubstrate (R)-lactate, pH 7.4, 30°C); 0.78 s-1 for D-glycerate (isolated FAD-containing dehydrogenase domain, pH 7.4. 30°C); 1.5 s-1 for (S)-lactate (isolated FAD-containing dehydrogenase domain, pH 7.4. 30°C); 2 s-1 for cytochrome c (cosubstrate (R)-lactate, isolated FAD-containing dehydrogenase domain, pH 7.4, 30°C); 2.4 s-1 for coenzyme Q10 (cosubstrate (R)-lactate, pH 7.4, 30°C); 5.3 s-1 for 3-(4,5-dimethylthiazol-2-yl)-2,5-diphenyltetrazolium bromide (cosubstrate (R)-lactate, isolated FAD-containing dehydrogenase domain, pH 7.4, 30°C); 8 s-1 for D-glycerate (pH 7.4. 30°C); 9.5 s-1 for (S)-lactate (pH 7.4. 30°C); 13 s-1 for D-2-hydroxybutanoate (isolated FAD-containing dehydrogenase domain, pH 7.4. 30°C); 17 s-1 for (R)-lactate (isolated FAD-containing dehydrogenase domain, pH 7.4. 30°C); 66 s-1 for D-2-hydroxybutanoate (pH 7.4. 30°C); 120 s-1 for (R)-lactate (pH 7.4. 30°C); 128 s-1 for 3-(4,5-dimethylthiazol-2-yl)-2,5-diphenyltetrazolium bromide (cosubstrate (R)-lactate, pH 7.4, 30°C)
kcat/KM: 0.47 mM-1 s-1 for D-glycerate (isolated FAD-containing dehydrogenase domain, pH 7.4. 30°C); 0.84 mM-1 s-1 for (S)-lactate (isolated FAD-containing dehydrogenase domain, pH 7.4. 30°C); 6 mM-1 s-1 for D-glycerate (pH 7.4. 30°C); 9 mM-1 s-1 for (S)-lactate (pH 7.4. 30°C); 9.5 mM-1 s-1 for cytochrome c (cosubstrate (R)-lactate, pH 7.4, 30°C); 78 mM-1 s-1 for D-2-hydroxybutanoate (isolated FAD-containing dehydrogenase domain, pH 7.4. 30°C); 170 mM-1 s-1 for 3-(4,5-dimethylthiazol-2-yl)-2,5-diphenyltetrazolium bromide (cosubstrate (R)-lactate, isolated FAD-containing dehydrogenase domain, pH 7.4, 30°C); 176 mM-1 s-1 for (R)-lactate (isolated FAD-containing dehydrogenase domain, pH 7.4. 30°C); 210 mM-1 s-1 for cytochrome c (cosubstrate (R)-lactate, isolated FAD-containing dehydrogenase domain, pH 7.4, 30°C); 590 mM-1 s-1 for coenzyme Q10 (cosubstrate (R)-lactate, pH 7.4, 30°C); 660 mM-1 s-1 for D-2-hydroxybutanoate (pH 7.4. 30°C); 2100 mM-1 s-1 for (R)-lactate (pH 7.4. 30°C); 2700 mM-1 s-1 for 3-(4,5-dimethylthiazol-2-yl)-2,5-diphenyltetrazolium bromide (cosubstrate (R)-lactate, pH 7.4, 30°C)
Specific activity: 44.5 µmol/min/mg (substrate (R)-lactate, pH 7.4, 30°C)
Function: metabolism (the isolated FAD-containing dehydrogenase domain retains 2-hydroxyacid-oxidizing activity, although it decreased compared to the full Fe-S D-iLDH. Compared to the intact enzyme, the FAD-containing dehydrogenase domain shows increased catalytic efficiency with cytochrome c as the electron acceptor, but it completely lost the ability to use coenzyme Q10. The Fe-S oxidoreductase domain functions as an electron transfer component to facilitate the utilization of quinone as an electron acceptor by Fe-S D-iLDH, and it helps the enzyme associate with the cell membrane)
Localisation: membrane
Subunits: monomer (1 * 100000, SDS-PAGE)
Molecular weight: 118000 Da (gel filtration)
Cloning: expression in Escherichia coli
Names used: D-iLDH; Dld2; pp4737

Jiang, T.; Guo, X.; Yan, J.; Zhang, Y.; Wang, Y.; Zhang, M.; Sheng, B.; Ma, C.; Xu, P.; Gao, C. A bacterial multidomain NAD-independent D-lactate dehydrogenase utilizes flavin adenine dinucleotide and Fe-S clusters as cofactors and quinone as an electron acceptor for D-lactate oxidization (2017), J. Bacteriol., 199, e00342-17 .
Organisms: Pseudomonas putida
Protein: dld2 (Q88DT2)
Substrates and products: (R)-lactate + 2 ferricytochrome c -> pyruvate + 2 ferrocytochrome c (quinone is the preferred electron acceptor of the enzyme); (R)-lactate + 3-(4,5-dimethylthiazol-2-yl)-2,5-diphenyltetrazolium bromide -> pyruvate + ? (quinone is the preferred electron acceptor of the enzyme); (R)-lactate + coenzyme Q10 -> pyruvate + reduced coenzyme Q10 (quinone is the preferred electron acceptor of the enzyme); (S)-lactate + 3-(4,5-dimethylthiazol-2-yl)-2,5-diphenyltetrazolium bromide -> pyruvate + ? (quinone is the preferred electron acceptor of the enzyme); D-2-hydroxybutyrate + 3-(4,5-dimethylthiazol-2-yl)-2,5-diphenyltetrazolium bromide -> 2-oxobutanoate + ?; D-2-hydroxybutyrate + 3-(4,5-dimethylthiazol-2-yl)-2,5-diphenyltetrazolium bromide -> ? + reduced 3-(4,5-dimethylthiazol-2-yl)-2,5-diphenyltetrazolium bromide; D-2-hydroxybutyrate + ubiquinone-10 -> ? + ubiquinol-10; D-glycerate + 3-(4,5-dimethylthiazol-2-yl)-2,5-diphenyltetrazolium bromide -> ?; D-glycerate + 3-(4,5-dimethylthiazol-2-yl)-2,5-diphenyltetrazolium bromide -> ? + reduced 3-(4,5-dimethylthiazol-2-yl)-2,5-diphenyltetrazolium bromide; D-glycerate + ubiquinone-10 -> ? + ubiquinol-10; D-lactate + 3-(4,5-dimethylthiazol-2-yl)-2,5-diphenyltetrazolium bromide -> pyruvate + reduced 3-(4,5-dimethylthiazol-2-yl)-2,5-diphenyltetrazolium bromide; D-lactate + ubiquinone-10 -> pyruvate + ubiquinol-10; L-lactate + 3-(4,5-dimethylthiazol-2-yl)-2,5-diphenyltetrazolium bromide -> pyruvate + reduced 3-(4,5-dimethylthiazol-2-yl)-2,5-diphenyltetrazolium bromide; L-lactate + ubiquinone-10 -> pyruvate + ubiquinol-10; the enzyme exhibits narrow substrate specificity. No activity with D-2-hydroxybutyrate, L-2-hydroxybutyrate, D-mandelate, L-mandelate, D-3-phenyllactate, D-glycerate, L-glycerate, DL-2-hydroxyisocaproate, and DL-2-hydroxyoctanoate, with 3-(4,5-dimethylthiazol-2-yl)-2,5-diphenyltetrazolium bromide as an electron acceptor
Cofactors: FAD (the enzyme contains a flavin adenine dinucleotide (FAD)-containing dehydrogenase domain. Compared to the intact enzyme, the FAD-containing dehydrogenase domain shows increased catalytic efficiency with cytochrome c as the electron acceptor, but it completely loses the ability to use coenzyme Q10. The FAD containing dehydrogenase domain is no longer associated with the cell membrane, and it can not support the utilization of D-lactate as a carbon source); FAD (the enzyme contains one FAD molecule); Fe-S center (the enzyme contains an Fe-S oxidoreductase domain. The Fe-S oxidoreductase domain functions as an electron transfer component to facilitate the utilization of quinone as an electron acceptor by the enzyme (Fe-S D-iLDH), and it helps the enzyme associate with the cell membrane); Fe-S cluster (the enzyme contains an Fe-S oxidoreductase domain that functions as an electron transfer component to facilitate the utilization of quinone as an electron acceptor. It helps the enzyme to associate with the cell membrane)
Metals and ions: K+ (5 mM, slightly positive effect); K+ (exhibits a slightly positive effect activity)
Inhibitors (-): antimycin A (inhibits electron transfer from quinone to cytochrome c); Ba2+ (5 mM, partial inhibition; 5 mM, partial inhibition of activity); Ca2+ (5 mM, partial inhibition; 5 mM, partial inhibition of activity); Cd2+ (5 mM, complete inhibition; 5 mM, complete inhibition of activity); Co2+ (5 mM, complete inhibition; 5 mM, complete inhibition of activity); Cu2+ (5 mM, complete inhibition; 5 mM, complete inhibition of activity); EDTA (5 mM, partial inhibition; 5 mM, partial inhibition of activity); Fe2+ (5 mM, complete inhibition; 5 mM, complete inhibition of activity); Mg2+ (5 mM, partial inhibition; 5 mM, partial inhibition of activity); Mn2+ (5 mM, complete inhibition; 5 mM, complete inhibition of activity); NaN3 (inhibits electron transfer from cytochrome c to molecular oxygen); Ni2+ (5 mM, partial inhibition; 5 mM, partial inhibition of activity); Zn2+ (5 mM, complete inhibition; 5 mM, complete inhibition of activity)
KM: 0.0041 mM for Ubiquinone-10 (pH 7.4, 30°C); 0.048 mM for 3-(4,5-dimethylthiazol-2-yl)-2,5-diphenyltetrazolium bromide (pH 7.4, 30°C); 0.057 mM for D-lactate (pH 7.4, 30°C); 0.057 mM for (R)-lactate (pH 7.4, 30°C, acceptor: 3-(4,5-dimethylthiazol-2-yl)-2,5-diphenyltetrazolium bromide); 0.1 mM for D-2-hydroxybutyrate (pH 7.4, 30°C); 0.1 mM for D-2-hydroxybutyrate (pH 7.4, 30°C, acceptor: 3-(4,5-dimethylthiazol-2-yl)-2,5-diphenyltetrazolium bromide); 1.04 mM for L-lactate (pH 7.4, 30°C); 1.04 mM for (S)-lactate (pH 7.4, 30°C, acceptor: 3-(4,5-dimethylthiazol-2-yl)-2,5-diphenyltetrazolium bromide); 1.38 mM for D-glycerate (pH 7.4, 30°C); 1.38 mM for D-glycerate (pH 7.4, 30°C, acceptor: 3-(4,5-dimethylthiazol-2-yl)-2,5-diphenyltetrazolium bromide)
kcat: 2.4 s-1 for Ubiquinone-10 (pH 7.4, 30°C); 8 s-1 for D-glycerate (pH 7.4, 30°C); 8 s-1 for D-glycerate (pH 7.4, 30°C, acceptor: 3-(4,5-dimethylthiazol-2-yl)-2,5-diphenyltetrazolium bromide); 9.5 s-1 for L-lactate (pH 7.4, 30°C); 9.5 s-1 for (S)-lactate (pH 7.4, 30°C, acceptor: 3-(4,5-dimethylthiazol-2-yl)-2,5-diphenyltetrazolium bromide); 66 s-1 for D-2-hydroxybutyrate (pH 7.4, 30°C); 66 s-1 for D-2-hydroxybutyrate (pH 7.4, 30°C, acceptor: 3-(4,5-dimethylthiazol-2-yl)-2,5-diphenyltetrazolium bromide); 120 s-1 for D-lactate (pH 7.4, 30°C); 120 s-1 for (R)-lactate (pH 7.4, 30°C, acceptor: 3-(4,5-dimethylthiazol-2-yl)-2,5-diphenyltetrazolium bromide); 128 s-1 for 3-(4,5-dimethylthiazol-2-yl)-2,5-diphenyltetrazolium bromide (pH 7.4, 30°C)
kcat/KM: 0.59 mM-1 s-1 for Ubiquinone-10 (pH 7.4, 30°C); 2.7 mM-1 s-1 for 3-(4,5-dimethylthiazol-2-yl)-2,5-diphenyltetrazolium bromide (pH 7.4, 30°C); 6 mM-1 s-1 for D-glycerate (pH 7.4, 30°C); 6 mM-1 s-1 for D-glycerate (pH 7.4, 30°C, acceptor: 3-(4,5-dimethylthiazol-2-yl)-2,5-diphenyltetrazolium bromide); 9 mM-1 s-1 for L-lactate (pH 7.4, 30°C); 9 mM-1 s-1 for (S)-lactate (pH 7.4, 30°C, acceptor: 3-(4,5-dimethylthiazol-2-yl)-2,5-diphenyltetrazolium bromide); 660 mM-1 s-1 for D-2-hydroxybutyrate (pH 7.4, 30°C); 660 mM-1 s-1 for D-2-hydroxybutyrate (pH 7.4, 30°C, acceptor: 3-(4,5-dimethylthiazol-2-yl)-2,5-diphenyltetrazolium bromide); 2100 mM-1 s-1 for D-lactate (pH 7.4, 30°C); 2100 mM-1 s-1 for (R)-lactate (pH 7.4, 30°C, acceptor: 3-(4,5-dimethylthiazol-2-yl)-2,5-diphenyltetrazolium bromide)
Localisation: cell membrane; membrane (membrane-associated)
Variants: C540S ([Fe-S]-cluster-to-protein ratio is reduced to 98% of wild-type); C540S/594S/C751S/C752S ([Fe-S]-cluster-to-protein ratio is reduced to 27.8% of wild-type); C540S/C543S/C594S/C751S/C752S/C540S/C594S ([Fe-S]-cluster-to-protein ratio is reduced to 1.1% of wild-type); C540S/C594S ([Fe-S]-cluster-to-protein ratio is reduced to 60.9% of wild-type); C540S/C594S/C751S/C752S/C540S/C594S ([Fe-S]-cluster-to-protein ratio is reduced to 9% of wild-type)
Subunits: monomer (1 * 100000, SDS-PAGE)
Molecular weight: 118000 Da (gel filtration)
Cloning: heterologously expressed in Escherichia coli C43(DE3); heterologously expressed in Escherichia coli C43(DE3) as a His-tagged protein
Purification: purified as a His-tagged protein. The two domains of the enzyme are heterologously expressed and purified separately
Names used: Fe-S D-iLDH; lldE; NAD-independent D-lactate dehydrogenase; pp4737